# Lpp, LIM domain containing preferred translocation partner in lipoma (Macaca mulatta)

Lipid-related gene in the LIPID MAPS Proteome Database (LMP013021). Gene ID 288010. UniProt Q5XI07.

Alternate names: lipoma-preferred partner homolog; Lipoma-preferred-partner; LIM domain-containing preferred translocation partner in lipoma;
Map Location: 11q23
GO function: zinc ion binding (IEA)
GO process: cell adhesion (IEA)
GO component: cytoplasm (IEA); focal adhesion (IEA); nucleus (IEA)
Domains: LPP; Znf_LIM